Triglyceride metabolism

Organism: Homo sapiens
Source: Reactome R-HSA-8979227; GO: triglyceride metabolic process (GO:0006641)

Fatty acids derived from the diet and synthesized de novo in the liver are assembled into triglycerides (triacylglycerols) for transport and storage. Synthesis proceeds in steps of conversion of fatty acyl-CoA to phosphatidic acid, conversion of phosphatidic acid to diacylglycerol, and conversion of diacylglycerol to triacylglycerol (Takeuchi & Reue 2009).
Hydrolysis of triacylglycerol to yield fatty acids and glycerol is a tightly regulated part of energy metabolism. A central part in this regulation is played by hormone-sensitive lipase (HSL), a neutral lipase abundant in adipocytes and skeletal and cardiac muscle, but also abundant in ovarian and adrenal tissue, where it mediates cholesterol ester hydrolysis, yielding cholesterol for steroid biosynthesis. The hormones to which it is sensitive include catecholamines (e.g., epinephrine), ACTH, and glucagon, all of which trigger signaling cascades that lead to its phosphorylation and activation, and insulin, which sets off events leading to its dephosphorylation and inactivation (Kraemer & Shen 2002).
The processes of triacylglycerol and cholesterol ester hydrolysis are also regulated by subcellular compartmentalization: these lipids are packaged in cytosolic particles and the enzymes responsible for their hydrolysis, and perhaps for additional steps in their metabolism, are organized at the surfaces of these particles (e.g., Brasaemle et al. 2004).
References, PMID: 12364542, 19336658, 15337753

Parent pathway: Metabolism of lipids
Contains the pathways:
- Triglyceride biosynthesis
- Triglyceride catabolism

Members (sub-pathways included) (38): ABHD5, AGMO, CAV1, DGAT1, DGAT2, FABP1, FABP12, FABP2, FABP3, FABP4, FABP5, FABP6, FABP7, FABP9, GK, GK2, GK3, GPAM, GPAT2, GPD2, LIPE, LPIN1, LPIN2, LPIN3, MGLL, MOGAT1, MOGAT2, MOGAT3, PLIN1, PLIN3, PNPLA4, PNPLA5, PPP1CA, PPP1CB, PPP1CC, PRKACA, PRKACB, PRKACG